Regulated entity: UNC5C
Type: protein
Organism: Homo sapiens
Identifier: O95185
Protein name: Netrin receptor UNC5C

Curated causal relations that act on it:
1. NTN1 (Netrin-1) up-regulates UNC5C by binding.
  Evidence (PMID 10399920; Homo sapiens): We provide evidence that netrin-1 triggers the formation of a receptor complex of dcc and unc5 proteins and simultaneously derepresses the interaction between their cytoplasmic domains, thereby converting dcc-mediated attraction to unc5/dcc-mediated repulsion.